16S rRNA (cytosine(1402)-N(4))-methyltransferase
Rhea reaction RHEA:42928 (part 4 of 4)

- Roseiflexus castenholzii (strain DSM 13941 / HLO8): rsmH, Ribosomal RNA small subunit methyltransferase H (A7NIA2; by sequence model)
- Roseiflexus sp. (strain RS-1): rsmH, Ribosomal RNA small subunit methyltransferase H (A5UZS9; by sequence model)
- Roseobacter denitrificans (strain ATCC 33942 / OCh 114) (Erythrobacter sp. (strain OCh 114)) (Roseobacter denitrificans): rsmH, Ribosomal RNA small subunit methyltransferase H (Q163I0; by sequence model)
- Rubrobacter xylanophilus (strain DSM 9941 / JCM 11954 / NBRC 16129 / PRD-1): rsmH, Ribosomal RNA small subunit methyltransferase H (Q1AVW6; by sequence model)
- Ruegeria pomeroyi (strain ATCC 700808 / DSM 15171 / DSS-3) (Silicibacter pomeroyi): rsmH, Ribosomal RNA small subunit methyltransferase H (Q5LU79; by sequence model)
- Ruegeria sp. (strain TM1040) (Silicibacter sp.): rsmH, Ribosomal RNA small subunit methyltransferase H (Q1GF19; by sequence model)
- Ruminiclostridium cellulolyticum (strain ATCC 35319 / DSM 5812 / JCM 6584 / H10) (Clostridium cellulolyticum): rsmH, Ribosomal RNA small subunit methyltransferase H (B8I6G6; by sequence model)
- Ruthia magnifica subsp. Calyptogena magnifica: rsmH, Ribosomal RNA small subunit methyltransferase H (A1AVX1; by sequence model)
- Saccharophagus degradans (strain 2-40 / ATCC 43961 / DSM 17024): rsmH, Ribosomal RNA small subunit methyltransferase H (Q21MH7; by sequence model)
- Saccharopolyspora erythraea (strain ATCC 11635 / DSM 40517 / JCM 4748 / NBRC 13426 / NCIMB 8594 / NRRL 2338): rsmH, Ribosomal RNA small subunit methyltransferase H (A4FLX5; by sequence model)
- Salinibacter ruber (strain DSM 13855 / M31): rsmH, Ribosomal RNA small subunit methyltransferase H (Q2S535; by sequence model)
- Salinispora arenicola (strain CNS-205): rsmH, Ribosomal RNA small subunit methyltransferase H (A8LX88; by sequence model)
- Salinispora tropica (strain ATCC BAA-916 / DSM 44818 / JCM 13857 / NBRC 105044 / CNB-440): rsmH, Ribosomal RNA small subunit methyltransferase H (A4X9S3; by sequence model)
- Salmonella agona (strain SL483): rsmH, Ribosomal RNA small subunit methyltransferase H (B5F7V6; by sequence model)
- Salmonella arizonae (strain ATCC BAA-731 / CDC346-86 / RSK2980): rsmH, Ribosomal RNA small subunit methyltransferase H (A9MQD1; by sequence model)
- Salmonella choleraesuis (strain SC-B67): rsmH, Ribosomal RNA small subunit methyltransferase H (Q57TD8; by sequence model)
- Salmonella dublin (strain CT_02021853): rsmH, Ribosomal RNA small subunit methyltransferase H (B5FI64; by sequence model)
- Salmonella enteritidis PT4 (strain P125109): rsmH, Ribosomal RNA small subunit methyltransferase H (B5R2L6; by sequence model)
- Salmonella gallinarum (strain 287/91 / NCTC 13346): rsmH, Ribosomal RNA small subunit methyltransferase H (B5RH56; by sequence model)
- Salmonella heidelberg (strain SL476): rsmH, Ribosomal RNA small subunit methyltransferase H (B4TJ79; by sequence model)
- Salmonella newport (strain SL254): rsmH, Ribosomal RNA small subunit methyltransferase H (B4SU42; by sequence model)
- Salmonella paratyphi A (strain AKU_12601): rsmH, Ribosomal RNA small subunit methyltransferase H (B5BLG4; by sequence model)
- Salmonella paratyphi A (strain ATCC 9150 / SARB42): rsmH, Ribosomal RNA small subunit methyltransferase H (Q5PDH4; by sequence model)
- Salmonella paratyphi B (strain ATCC BAA-1250 / SPB7): rsmH, Ribosomal RNA small subunit methyltransferase H (A9MZL1; by sequence model)
- Salmonella paratyphi C (strain RKS4594): rsmH, Ribosomal RNA small subunit methyltransferase H (C0Q5H8; by sequence model)
- Salmonella schwarzengrund (strain CVM19633): rsmH, Ribosomal RNA small subunit methyltransferase H (B4TXH0; by sequence model)
- Salmonella typhi: rsmH, Ribosomal RNA small subunit methyltransferase H (Q8Z9H4; by sequence model)
- Salmonella typhimurium (strain LT2 / SGSC1412 / ATCC 700720): rsmH, Ribosomal RNA small subunit methyltransferase H (Q8ZRU8; by sequence model)
- Serratia proteamaculans (strain 568): rsmH, Ribosomal RNA small subunit methyltransferase H (A8G9R9; by sequence model)
- Shewanella amazonensis (strain ATCC BAA-1098 / SB2B): rsmH, Ribosomal RNA small subunit methyltransferase H (A1S2F1; by sequence model)
- Shewanella baltica (strain OS155 / ATCC BAA-1091): rsmH, Ribosomal RNA small subunit methyltransferase H (A3CZL3; by sequence model)
- Shewanella baltica (strain OS185): rsmH, Ribosomal RNA small subunit methyltransferase H (A6WIC3; by sequence model)
- Shewanella baltica (strain OS195): rsmH, Ribosomal RNA small subunit methyltransferase H (A9KY21; by sequence model)
- Shewanella baltica (strain OS223): rsmH, Ribosomal RNA small subunit methyltransferase H (B8E4L2; by sequence model)
- Shewanella denitrificans (strain OS217 / ATCC BAA-1090 / DSM 15013): rsmH, Ribosomal RNA small subunit methyltransferase H (Q12SD4; by sequence model)
- Shewanella frigidimarina (strain NCIMB 400): rsmH, Ribosomal RNA small subunit methyltransferase H (Q07WH7; by sequence model)
- Shewanella halifaxensis (strain HAW-EB4): rsmH, Ribosomal RNA small subunit methyltransferase H (B0TQM9; by sequence model)
- Shewanella loihica (strain ATCC BAA-1088 / PV-4): rsmH, Ribosomal RNA small subunit methyltransferase H (A3QIM9; by sequence model)
- Shewanella oneidensis (strain ATCC 700550 / JCM 31522 / CIP 106686 / LMG 19005 / NCIMB 14063 / MR-1): rsmH, Ribosomal RNA small subunit methyltransferase H (Q8E9P0; by sequence model)
- Shewanella pealeana (strain ATCC 700345 / ANG-SQ1): rsmH, Ribosomal RNA small subunit methyltransferase H (A8H992; by sequence model)
- Shewanella piezotolerans (strain WP3 / JCM 13877): rsmH, Ribosomal RNA small subunit methyltransferase H (B8CM48; by sequence model)
- Shewanella putrefaciens (strain CN-32 / ATCC BAA-453): rsmH, Ribosomal RNA small subunit methyltransferase H (A4Y2M8; by sequence model)
- Shewanella sediminis (strain HAW-EB3): rsmH, Ribosomal RNA small subunit methyltransferase H (A8FQ92; by sequence model)
- Shewanella sp. (strain ANA-3): rsmH, Ribosomal RNA small subunit methyltransferase H (A0L1Q0; by sequence model)
- Shewanella sp. (strain MR-4): rsmH, Ribosomal RNA small subunit methyltransferase H (Q0HE75; by sequence model)
- Shewanella sp. (strain MR-7): rsmH, Ribosomal RNA small subunit methyltransferase H (Q0HZS4; by sequence model)
- Shewanella sp. (strain W3-18-1): rsmH, Ribosomal RNA small subunit methyltransferase H (A1REY8; by sequence model)
- Shewanella violacea (strain JCM 10179 / CIP 106290 / LMG 19151 / DSS12): rsmH, Ribosomal RNA small subunit methyltransferase H (Q9F1N8; by sequence model)
- Shewanella woodyi (strain ATCC 51908 / MS32): rsmH, Ribosomal RNA small subunit methyltransferase H (B1KKY5; by sequence model)
- Shigella boydii serotype 18 (strain CDC 3083-94 / BS512): rsmH, Ribosomal RNA small subunit methyltransferase H (B2U287; by sequence model)
- Shigella boydii serotype 4 (strain Sb227): rsmH, Ribosomal RNA small subunit methyltransferase H (Q326F3; by sequence model)
- Shigella dysenteriae serotype 1 (strain Sd197): rsmH, Ribosomal RNA small subunit methyltransferase H (Q32K10; by sequence model)
- Shigella flexneri: rsmH, Ribosomal RNA small subunit methyltransferase H (Q83SN7; by sequence model)
- Shigella flexneri serotype 5b (strain 8401): rsmH, Ribosomal RNA small subunit methyltransferase H (Q0T8B5; by sequence model)
- Shigella sonnei (strain Ss046): rsmH, Ribosomal RNA small subunit methyltransferase H (Q3Z5S7; by sequence model)
- Shouchella clausii (strain KSM-K16) (Alkalihalobacillus clausii): rsmH, Ribosomal RNA small subunit methyltransferase H (Q5WFG1; by sequence model)
- Sinorhizobium fredii (strain NBRC 101917 / NGR234): rsmH, Ribosomal RNA small subunit methyltransferase H (C3MEN7; by sequence model)
- Sinorhizobium medicae (strain WSM419) (Ensifer medicae): rsmH, Ribosomal RNA small subunit methyltransferase H (A6UB93; by sequence model)
- Sodalis glossinidius (strain morsitans): rsmH, Ribosomal RNA small subunit methyltransferase H (Q2NVV9; by sequence model)
- Solibacter usitatus (strain Ellin6076): rsmH, Ribosomal RNA small subunit methyltransferase H (Q01Q40; by sequence model)
- Solidesulfovibrio magneticus (strain ATCC 700980 / DSM 13731 / RS-1) (Desulfovibrio magneticus): rsmH, Ribosomal RNA small subunit methyltransferase H (C4XK86; by sequence model)
- Sorangium cellulosum (strain So ce56) (Polyangium cellulosum (strain So ce56)): rsmH, Ribosomal RNA small subunit methyltransferase H (A9FI25; by sequence model)
- Sphingopyxis alaskensis (strain DSM 13593 / LMG 18877 / RB2256) (Sphingomonas alaskensis): rsmH, Ribosomal RNA small subunit methyltransferase H (Q1GRX1; by sequence model)
- Spiroplasma kunkelii: rsmH, Ribosomal RNA small subunit methyltransferase H (P60399; by sequence model)
- Staphylococcus aureus (strain COL): rsmH, Ribosomal RNA small subunit methyltransferase H (Q5HGQ2; by sequence model)
- Staphylococcus aureus (strain JH1): rsmH, Ribosomal RNA small subunit methyltransferase H (A6U0Z9; by sequence model)
- Staphylococcus aureus (strain JH9): rsmH, Ribosomal RNA small subunit methyltransferase H (A5IS65; by sequence model)
- Staphylococcus aureus (strain MRSA252): rsmH, Ribosomal RNA small subunit methyltransferase H (Q6GHQ6; by sequence model)
- Staphylococcus aureus (strain MSSA476): rsmH, Ribosomal RNA small subunit methyltransferase H (Q6GA33; by sequence model)
- Staphylococcus aureus (strain MW2): rsmH, Ribosomal RNA small subunit methyltransferase H (P60394; by sequence model)
- Staphylococcus aureus (strain Mu3 / ATCC 700698): rsmH, Ribosomal RNA small subunit methyltransferase H (A7X1B8; by sequence model)
- Staphylococcus aureus (strain Mu50 / ATCC 700699): rsmH, Ribosomal RNA small subunit methyltransferase H (P60485; by sequence model)
- Staphylococcus aureus (strain N315): rsmH, Ribosomal RNA small subunit methyltransferase H (P60392; by sequence model)
- Staphylococcus aureus (strain NCTC 8325 / PS 47): rsmH, Ribosomal RNA small subunit methyltransferase H (P60393; by sequence model)
- Staphylococcus aureus (strain Newman): rsmH, Ribosomal RNA small subunit methyltransferase H (A6QG79; by sequence model)
- Staphylococcus aureus (strain USA300 / TCH1516): rsmH, Ribosomal RNA small subunit methyltransferase H (A8Z3M0; by sequence model)
- Staphylococcus aureus (strain USA300): rsmH, Ribosomal RNA small subunit methyltransferase H (Q2FHQ8; by sequence model)
- Staphylococcus aureus (strain bovine RF122 / ET3-1): rsmH, Ribosomal RNA small subunit methyltransferase H (Q2YXE3; by sequence model)
- Staphylococcus carnosus (strain TM300): rsmH, Ribosomal RNA small subunit methyltransferase H (B9DPQ9; by sequence model)
- Staphylococcus epidermidis (strain ATCC 12228 / FDA PCI 1200): rsmH, Ribosomal RNA small subunit methyltransferase H (Q8CSX7; by sequence model)
- Staphylococcus epidermidis (strain ATCC 35984 / DSM 28319 / BCRC 17069 / CCUG 31568 / BM 3577 / RP62A): rsmH, Ribosomal RNA small subunit methyltransferase H (Q5HQ13; by sequence model)
- Staphylococcus haemolyticus (strain JCSC1435): rsmH, Ribosomal RNA small subunit methyltransferase H (Q4L5N0; by sequence model)
- Staphylococcus saprophyticus subsp. saprophyticus (strain ATCC 15305 / DSM 20229 / NCIMB 8711 / NCTC 7292 / S-41): rsmH, Ribosomal RNA small subunit methyltransferase H (Q49WW1; by sequence model)
- Stenotrophomonas maltophilia (strain K279a): rsmH, Ribosomal RNA small subunit methyltransferase H (B2FNN0; by sequence model)
- Stenotrophomonas maltophilia (strain R551-3): rsmH, Ribosomal RNA small subunit methyltransferase H (B4SJW8; by sequence model)
- Streptococcus agalactiae serotype III (strain NEM316): rsmH, Ribosomal RNA small subunit methyltransferase H (Q8E782; by sequence model)
- Streptococcus agalactiae serotype Ia (strain ATCC 27591 / A909 / CDC SS700): rsmH, Ribosomal RNA small subunit methyltransferase H (Q3K394; by sequence model)
- Streptococcus agalactiae serotype V (strain ATCC BAA-611 / 2603 V/R): rsmH, Ribosomal RNA small subunit methyltransferase H (Q8E1R8; by sequence model)
- Streptococcus dysgalactiae subsp. equisimilis (strain GGS_124): rsmH, Ribosomal RNA small subunit methyltransferase H (C5WIJ4; by sequence model)
- Streptococcus equi subsp. equi (strain 4047): rsmH, Ribosomal RNA small subunit methyltransferase H (C0M7A8; by sequence model)
- Streptococcus equi subsp. zooepidemicus (strain H70): rsmH, Ribosomal RNA small subunit methyltransferase H (C0MGV8; by sequence model)
- Streptococcus equi subsp. zooepidemicus (strain MGCS10565): rsmH, Ribosomal RNA small subunit methyltransferase H (B4U4K4; by sequence model)
- Streptococcus gordonii (strain Challis / ATCC 35105 / BCRC 15272 / CH1 / DL1 / V288): rsmH, Ribosomal RNA small subunit methyltransferase H (A8AVS9; by sequence model)
- Streptococcus mutans serotype c (strain ATCC 700610 / UA159): rsmH, Ribosomal RNA small subunit methyltransferase H (Q8DVM7; by sequence model)
- Streptococcus pneumoniae (strain 70585): rsmH, Ribosomal RNA small subunit methyltransferase H (C1CBB2; by sequence model)
- Streptococcus pneumoniae (strain ATCC 700669 / Spain 23F-1): rsmH, Ribosomal RNA small subunit methyltransferase H (B8ZL51; by sequence model)
- Streptococcus pneumoniae (strain ATCC BAA-255 / R6): rsmH, Ribosomal RNA small subunit methyltransferase H (P59658; by sequence model)
- Streptococcus pneumoniae (strain CGSP14): rsmH, Ribosomal RNA small subunit methyltransferase H (B2ISQ2; by sequence model)
- Streptococcus pneumoniae (strain Hungary19A-6): rsmH, Ribosomal RNA small subunit methyltransferase H (B1I953; by sequence model)
- Streptococcus pneumoniae (strain JJA): rsmH, Ribosomal RNA small subunit methyltransferase H (C1CCA8; by sequence model)
- Streptococcus pneumoniae (strain P1031): rsmH, Ribosomal RNA small subunit methyltransferase H (C1CIJ8; by sequence model)
- Streptococcus pneumoniae (strain Taiwan19F-14): rsmH, Ribosomal RNA small subunit methyltransferase H (C1CPL0; by sequence model)
- Streptococcus pneumoniae serotype 19F (strain G54): rsmH, Ribosomal RNA small subunit methyltransferase H (B5E6Z2; by sequence model)
- Streptococcus pneumoniae serotype 2 (strain D39 / NCTC 7466): rsmH, Ribosomal RNA small subunit methyltransferase H (Q04MC7; by sequence model)
- Streptococcus pneumoniae serotype 4 (strain ATCC BAA-334 / TIGR4): rsmH, Ribosomal RNA small subunit methyltransferase H (P0CB58; by sequence model)
- Streptococcus pyogenes serotype M1: rsmH, Ribosomal RNA small subunit methyltransferase H (P65431; by sequence model)
- Streptococcus pyogenes serotype M12 (strain MGAS2096): rsmH, Ribosomal RNA small subunit methyltransferase H (Q1JAG5; by sequence model)
- Streptococcus pyogenes serotype M12 (strain MGAS9429): rsmH, Ribosomal RNA small subunit methyltransferase H (Q1JKL7; by sequence model)
- Streptococcus pyogenes serotype M18 (strain MGAS8232): rsmH, Ribosomal RNA small subunit methyltransferase H (P65433; by sequence model)
- Streptococcus pyogenes serotype M2 (strain MGAS10270): rsmH, Ribosomal RNA small subunit methyltransferase H (Q1JFK8; by sequence model)
- Streptococcus pyogenes serotype M28 (strain MGAS6180): rsmH, Ribosomal RNA small subunit methyltransferase H (Q48RZ0; by sequence model)
- Streptococcus pyogenes serotype M3 (strain ATCC BAA-595 / MGAS315): rsmH, Ribosomal RNA small subunit methyltransferase H (P0DC36; by sequence model)
- Streptococcus pyogenes serotype M3 (strain SSI-1): rsmH, Ribosomal RNA small subunit methyltransferase H (P0DC37; by sequence model)
- Streptococcus pyogenes serotype M4 (strain MGAS10750): rsmH, Ribosomal RNA small subunit methyltransferase H (Q1J5F8; by sequence model)
- Streptococcus pyogenes serotype M49 (strain NZ131): rsmH, Ribosomal RNA small subunit methyltransferase H (B5XML3; by sequence model)
- Streptococcus pyogenes serotype M5 (strain Manfredo): rsmH, Ribosomal RNA small subunit methyltransferase H (A2RD40; by sequence model)
- Streptococcus pyogenes serotype M6 (strain ATCC BAA-946 / MGAS10394): rsmH, Ribosomal RNA small subunit methyltransferase H (Q5XAL3; by sequence model)
- Streptococcus sanguinis (strain SK36): rsmH, Ribosomal RNA small subunit methyltransferase H (A3CPZ9; by sequence model)
- Streptococcus suis (strain 05ZYH33): rsmH, Ribosomal RNA small subunit methyltransferase H (A4VX71; by sequence model)
- Streptococcus suis (strain 98HAH33): rsmH, Ribosomal RNA small subunit methyltransferase H (A4W3H4; by sequence model)
- Streptococcus suis (strain BM407): rsmH, Ribosomal RNA small subunit methyltransferase H (C6GW75; by sequence model)
- Streptococcus suis (strain P1/7): rsmH, Ribosomal RNA small subunit methyltransferase H (C5VZR6; by sequence model)
- Streptococcus suis (strain SC84): rsmH, Ribosomal RNA small subunit methyltransferase H (C6GPU1; by sequence model)
- Streptococcus thermophilus (strain ATCC BAA-250 / LMG 18311): rsmH, Ribosomal RNA small subunit methyltransferase H (Q5M2U6; by sequence model)
- Streptococcus thermophilus (strain ATCC BAA-491 / LMD-9): rsmH, Ribosomal RNA small subunit methyltransferase H (Q03J09; by sequence model)
- Streptococcus thermophilus (strain CNRZ 1066): rsmH, Ribosomal RNA small subunit methyltransferase H (Q5LY91; by sequence model)
- Streptococcus uberis (strain ATCC BAA-854 / 0140J): rsmH, Ribosomal RNA small subunit methyltransferase H (B9DV78; by sequence model)
- Streptomyces avermitilis (strain ATCC 31267 / DSM 46492 / JCM 5070 / NBRC 14893 / NCIMB 12804 / NRRL 8165 / MA-4680): rsmH, Ribosomal RNA small subunit methyltransferase H (Q82AE4; by sequence model)
- Streptomyces coelicolor (strain ATCC BAA-471 / A3(2) / M145): rsmH, Ribosomal RNA small subunit methyltransferase H (Q9S2W4; by sequence model)
- Streptomyces griseus subsp. griseus (strain JCM 4626 / CBS 651.72 / NBRC 13350 / KCC S-0626 / ISP 5235): rsmH, Ribosomal RNA small subunit methyltransferase H (B1W0I2; by sequence model)
- Stutzerimonas stutzeri (strain A1501) (Pseudomonas stutzeri): rsmH, Ribosomal RNA small subunit methyltransferase H (A4VIH0; by sequence model)
- Sulfurihydrogenibium azorense (strain DSM 15241 / OCM 825 / Az-Fu1): rsmH, Ribosomal RNA small subunit methyltransferase H (C1DTV7; by sequence model)
- Sulfurihydrogenibium sp. (strain YO3AOP1): rsmH, Ribosomal RNA small subunit methyltransferase H (B2V5J5; by sequence model)
- Sulfurimonas denitrificans (strain ATCC 33889 / DSM 1251) (Thiomicrospira denitrificans (strain ATCC 33889 / DSM 1251)): rsmH, Ribosomal RNA small subunit methyltransferase H (Q30SF5; by sequence model)
- Sulfurovum sp. (strain NBC37-1): rsmH, Ribosomal RNA small subunit methyltransferase H (A6Q7Y2; by sequence model)
- Symbiobacterium thermophilum (strain DSM 24528 / JCM 14929 / IAM 14863 / T): rsmH, Ribosomal RNA small subunit methyltransferase H (Q67Q57; by sequence model)
- Synechococcus elongatus (strain ATCC 33912 / PCC 7942 / FACHB-805) (Anacystis nidulans R2): rsmH, Ribosomal RNA small subunit methyltransferase H (Q31PL4; by sequence model)
- Synechococcus sp. (strain ATCC 27144 / PCC 6301 / SAUG 1402/1) (Anacystis nidulans): rsmH, Ribosomal RNA small subunit methyltransferase H (Q5N4L0; by sequence model)
- Synechococcus sp. (strain CC9311): rsmH, Ribosomal RNA small subunit methyltransferase H (Q0I6T7; by sequence model)
- Synechococcus sp. (strain CC9605): rsmH, Ribosomal RNA small subunit methyltransferase H (Q3AGW9; by sequence model)
- Synechococcus sp. (strain CC9902): rsmH, Ribosomal RNA small subunit methyltransferase H (Q3AW00; by sequence model)
- Synechococcus sp. (strain JA-2-3B'a(2-13)) (Cyanobacteria bacterium Yellowstone B-Prime): rsmH, Ribosomal RNA small subunit methyltransferase H (Q2JLV1; by sequence model)
- Synechococcus sp. (strain JA-3-3Ab) (Cyanobacteria bacterium Yellowstone A-Prime): rsmH, Ribosomal RNA small subunit methyltransferase H (Q2JSF0; by sequence model)
- Synechococcus sp. (strain RCC307): rsmH, Ribosomal RNA small subunit methyltransferase H (A5GWA2; by sequence model)
- Synechococcus sp. (strain WH7803): rsmH, Ribosomal RNA small subunit methyltransferase H (A5GP74; by sequence model)
- Synechocystis sp. (strain ATCC 27184 / PCC 6803 / Kazusa): rsmH, Ribosomal RNA small subunit methyltransferase H (P73460; by sequence model)
- Syntrophobacter fumaroxidans (strain DSM 10017 / MPOB): rsmH, Ribosomal RNA small subunit methyltransferase H (A0LNY2; by sequence model)
- Syntrophotalea carbinolica (strain DSM 2380 / NBRC 103641 / GraBd1) (Pelobacter carbinolicus): rsmH, Ribosomal RNA small subunit methyltransferase H (Q3A2F8; by sequence model)
- Syntrophus aciditrophicus (strain SB): rsmH, Ribosomal RNA small subunit methyltransferase H (Q2LR39; by sequence model)
- Teredinibacter turnerae (strain ATCC 39867 / T7901): rsmH, Ribosomal RNA small subunit methyltransferase H (C5BP42; by sequence model)
- Thermoanaerobacter pseudethanolicus (strain ATCC 33223 / 39E) (Clostridium thermohydrosulfuricum): rsmH, Ribosomal RNA small subunit methyltransferase H (B0K8J9; by sequence model)
- Thermoanaerobacter sp. (strain X514): rsmH, Ribosomal RNA small subunit methyltransferase H (B0K3H8; by sequence model)
- Thermobifida fusca (strain YX): rsmH, Ribosomal RNA small subunit methyltransferase H (Q47QX7; by sequence model)
- Thermodesulfovibrio yellowstonii (strain ATCC 51303 / DSM 11347 / YP87): rsmH, Ribosomal RNA small subunit methyltransferase H (B5YFU3; by sequence model)
- Thermomicrobium roseum (strain ATCC 27502 / DSM 5159 / P-2): rsmH, Ribosomal RNA small subunit methyltransferase H (B9L274; by sequence model)
- Thermosipho africanus (strain TCF52B): rsmH, Ribosomal RNA small subunit methyltransferase H (B7IEL8; by sequence model)
- Thermosipho melanesiensis (strain DSM 12029 / CIP 104789 / BI429): rsmH, Ribosomal RNA small subunit methyltransferase H (A6LNR5; by sequence model)
- Thermosynechococcus vestitus (strain NIES-2133 / IAM M-273 / BP-1): rsmH, Ribosomal RNA small subunit methyltransferase H (Q8DH87; by sequence model)
- Thermotoga maritima (strain ATCC 43589 / DSM 3109 / JCM 10099 / NBRC 100826 / MSB8): rsmH, Ribosomal RNA small subunit methyltransferase H (Q9WZX6; by sequence model)
- Thermotoga neapolitana (strain ATCC 49049 / DSM 4359 / NBRC 107923 / NS-E): rsmH, Ribosomal RNA small subunit methyltransferase H (B9KA96; by sequence model)
- Thermotoga petrophila (strain ATCC BAA-488 / DSM 13995 / JCM 10881 / RKU-1): rsmH, Ribosomal RNA small subunit methyltransferase H (A5IIR1; by sequence model)
- Thermotoga sp. (strain RQ2): rsmH, Ribosomal RNA small subunit methyltransferase H (B1LCF9; by sequence model)
- Thermus thermophilus (strain ATCC 27634 / DSM 579 / HB8): rsmH, Ribosomal RNA small subunit methyltransferase H (Q5SJD8; by sequence model)
- Thermus thermophilus (strain ATCC BAA-163 / DSM 7039 / HB27): rsmH, Ribosomal RNA small subunit methyltransferase H (P62476; by sequence model)
- Thioalkalivibrio sulfidiphilus (strain HL-EbGR7): rsmH, Ribosomal RNA small subunit methyltransferase H (B8GMM1; by sequence model)
- Thiobacillus denitrificans (strain ATCC 25259 / T1): rsmH, Ribosomal RNA small subunit methyltransferase H (Q3SMI1; by sequence model)
- Tolumonas auensis (strain DSM 9187 / NBRC 110442 / TA 4): rsmH, Ribosomal RNA small subunit methyltransferase H (C4LA17; by sequence model)
- Tremblaya princeps: rsmH, Ribosomal RNA small subunit methyltransferase H (Q8KTR3)
- Treponema denticola (strain ATCC 35405 / DSM 14222 / CIP 103919 / JCM 8153 / KCTC 15104): rsmH, Ribosomal RNA small subunit methyltransferase H (P62477; by sequence model)
- Treponema pallidum (strain DSM 117211 / Nichols): rsmH, Ribosomal RNA small subunit methyltransferase H (O83399; by sequence model)
- Treponema pallidum subsp. pallidum (strain SS14): rsmH, Ribosomal RNA small subunit methyltransferase H (B2S2Y1; by sequence model)
- Trichlorobacter lovleyi (strain ATCC BAA-1151 / DSM 17278 / SZ) (Geobacter lovleyi): rsmH, Ribosomal RNA small subunit methyltransferase H (B3E3Z0; by sequence model)
- Trichodesmium erythraeum (strain IMS101): rsmH, Ribosomal RNA small subunit methyltransferase H (Q10VG1; by sequence model)
- Trichormus variabilis (strain ATCC 29413 / PCC 7937) (Anabaena variabilis): rsmH, Ribosomal RNA small subunit methyltransferase H (Q3M882; by sequence model)
- Tropheryma whipplei (strain TW08/27) (Whipple's bacillus): rsmH, Ribosomal RNA small subunit methyltransferase H (Q83HJ6; by sequence model)
- Tropheryma whipplei (strain Twist) (Whipple's bacillus): rsmH, Ribosomal RNA small subunit methyltransferase H (Q83GN7; by sequence model)
- Ureaplasma parvum serovar 3 (strain ATCC 27815 / 27 / NCTC 11736): rsmH, Ribosomal RNA small subunit methyltransferase H (B1AJ25; by sequence model)
- Ureaplasma parvum serovar 3 (strain ATCC 700970): rsmH, Ribosomal RNA small subunit methyltransferase H (Q9PQA4; by sequence model)
- Ureaplasma urealyticum serovar 10 (strain ATCC 33699 / Western): rsmH, Ribosomal RNA small subunit methyltransferase H (B5ZBN2; by sequence model)
- Variovorax paradoxus (strain S110): rsmH, Ribosomal RNA small subunit methyltransferase H (C5CNE6; by sequence model)
- Verminephrobacter eiseniae (strain EF01-2): rsmH, Ribosomal RNA small subunit methyltransferase H (A1WRK3; by sequence model)
- Vesicomyosocius okutanii subsp. Calyptogena okutanii (strain HA): rsmH, Ribosomal RNA small subunit methyltransferase H (A5CX97; by sequence model)
- Vibrio atlanticus (strain LGP32) (Vibrio splendidus (strain Mel32)): rsmH, Ribosomal RNA small subunit methyltransferase H (B7VIZ5; by sequence model)
- Vibrio campbellii (strain ATCC BAA-1116): rsmH, Ribosomal RNA small subunit methyltransferase H (A7MWK7; by sequence model)
- Vibrio cholerae serotype O1 (strain ATCC 39315 / El Tor Inaba N16961): rsmH, Ribosomal RNA small subunit methyltransferase H (Q9KPF9; by sequence model)
- Vibrio cholerae serotype O1 (strain M66-2): rsmH, Ribosomal RNA small subunit methyltransferase H (C3LQV4; by sequence model)
- Vibrio parahaemolyticus serotype O3:K6 (strain RIMD 2210633): rsmH, Ribosomal RNA small subunit methyltransferase H (Q9AJH1; by sequence model)
- Vibrio proteolyticus (Aeromonas proteolytica): rsmH, Ribosomal RNA small subunit methyltransferase H (Q9AJG9; by sequence model)
- Vibrio vulnificus (strain CMCP6): rsmH, Ribosomal RNA small subunit methyltransferase H (Q8DEK2; by sequence model)
- Vibrio vulnificus (strain YJ016): rsmH, Ribosomal RNA small subunit methyltransferase H (Q7MNV9; by sequence model)
- Wigglesworthia glossinidia brevipalpis: rsmH, Ribosomal RNA small subunit methyltransferase H (Q8D2Y8; by sequence model)
- Wolbachia pipientis subsp. Culex pipiens (strain wPip): rsmH, Ribosomal RNA small subunit methyltransferase H (B3CMB5; by sequence model)
- Wolbachia pipientis wMel: rsmH, Ribosomal RNA small subunit methyltransferase H (P62478; by sequence model)
- Wolbachia sp. subsp. Brugia malayi (strain TRS): rsmH, Ribosomal RNA small subunit methyltransferase H (Q5GTH5; by sequence model)
- Wolbachia sp. subsp. Drosophila simulans (strain wRi): rsmH, Ribosomal RNA small subunit methyltransferase H (C0R598; by sequence model)
- Wolinella succinogenes (strain ATCC 29543 / DSM 1740 / CCUG 13145 / JCM 31913 / LMG 7466 / NCTC 11488 / FDC 602W) (Vibrio succinogenes): rsmH, Ribosomal RNA small subunit methyltransferase H (Q7MSS6; by sequence model)
- Xanthobacter versatilis: rsmH, Ribosomal RNA small subunit methyltransferase H (A7IGF4; by sequence model)
- Xanthomonas campestris pv. campestris (strain 8004): rsmH, Ribosomal RNA small subunit methyltransferase H (Q4UQW3; by sequence model)
- Xanthomonas campestris pv. campestris (strain ATCC 33913 / DSM 3586 / NCPPB 528 / LMG 568 / P 25): rsmH, Ribosomal RNA small subunit methyltransferase H (Q8PCK7; by sequence model)
- Xanthomonas campestris pv. campestris (strain B100): rsmH, Ribosomal RNA small subunit methyltransferase H (B0RVB2; by sequence model)
- Xanthomonas citri pv. citri (strain 306): rsmH, Ribosomal RNA small subunit methyltransferase H (Q8PPB5; by sequence model)
- Xanthomonas euvesicatoria pv. vesicatoria (strain 85-10) (Xanthomonas campestris pv. vesicatoria): rsmH, Ribosomal RNA small subunit methyltransferase H (Q3BXF9; by sequence model)
- Xanthomonas oryzae pv. oryzae (strain KACC10331 / KXO85): rsmH, Ribosomal RNA small subunit methyltransferase H (Q5GW34; by sequence model)
- Xanthomonas oryzae pv. oryzae (strain MAFF 311018): rsmH, Ribosomal RNA small subunit methyltransferase H (Q2NZB1; by sequence model)
- Xanthomonas oryzae pv. oryzae (strain PXO99A): rsmH, Ribosomal RNA small subunit methyltransferase H (B2SNY6; by sequence model)
- Xylella fastidiosa (strain 9a5c): rsmH, Ribosomal RNA small subunit methyltransferase H (Q9PF88; by sequence model)
- Xylella fastidiosa (strain M12): rsmH, Ribosomal RNA small subunit methyltransferase H (B0U504; by sequence model)
- Xylella fastidiosa (strain M23): rsmH, Ribosomal RNA small subunit methyltransferase H (B2I9C0; by sequence model)
- Xylella fastidiosa (strain Temecula1 / ATCC 700964): rsmH, Ribosomal RNA small subunit methyltransferase H (Q87AF2; by sequence model)
- Yersinia enterocolitica serotype O:8 / biotype 1B (strain NCTC 13174 / 8081): rsmH, Ribosomal RNA small subunit methyltransferase H (A1JJI5; by sequence model)
- Yersinia pestis: rsmH, Ribosomal RNA small subunit methyltransferase H (Q8ZIF7; by sequence model)
- Yersinia pestis (strain Pestoides F): rsmH, Ribosomal RNA small subunit methyltransferase H (A4TQ91; by sequence model)
- Yersinia pestis bv. Antiqua (strain Angola): rsmH, Ribosomal RNA small subunit methyltransferase H (A9R132; by sequence model)
- Yersinia pestis bv. Antiqua (strain Antiqua): rsmH, Ribosomal RNA small subunit methyltransferase H (Q1C206; by sequence model)
- Yersinia pestis bv. Antiqua (strain Nepal516): rsmH, Ribosomal RNA small subunit methyltransferase H (Q1CMN5; by sequence model)
- Yersinia pseudotuberculosis serotype I (strain IP32953): rsmH, Ribosomal RNA small subunit methyltransferase H (Q66EL3; by sequence model)
- Yersinia pseudotuberculosis serotype IB (strain PB1/+): rsmH, Ribosomal RNA small subunit methyltransferase H (B2K4D8; by sequence model)
- Yersinia pseudotuberculosis serotype O:1b (strain IP 31758): rsmH, Ribosomal RNA small subunit methyltransferase H (A7FM74; by sequence model)
- Yersinia pseudotuberculosis serotype O:3 (strain YPIII): rsmH, Ribosomal RNA small subunit methyltransferase H (B1JK89; by sequence model)
- Zymomonas mobilis subsp. mobilis (strain ATCC 31821 / ZM4 / CP4): rsmH, Ribosomal RNA small subunit methyltransferase H (Q9REQ9; by sequence model)

Literature: PMID:19965768
